Pathway: glycolysis
Organism: Drosophila hydei (Fruit fly)

Class: Carbohydrate degradation

Sub-pathway: pyruvate from D-glyceraldehyde 3-phosphate
Step 1 of 5: Glyceraldehyde-3-phosphate dehydrogenase, gene Gapdh1, UniProt Q01597, EC 1.2.1.12
  D-glyceraldehyde 3-phosphate + phosphate + NAD(+) = (2R)-3-phospho-glyceroyl phosphate + NADH + H(+) [RHEA:10300]
  Location: Cytoplasm
